prepatellamide A containing thiazoline residues (cpd47484) in ModelSEED biochemistry

formula C35H54N8O6S2, charge 0, mass 746.982; SMILES CC[C@H](C)[C@@H]1NC(=O)[C@H]2CSC(=N2)[C@H](C(C)C)NC(=O)[C@H]2N=C(O[C@@H]2C)[C@H]([C@@H](C)CC)NC(=O)[C@H]2CSC(=N2)[C@H](C(C)C)NC(=O)[C@@H]2COC1=N2; InChIKey BOVZDXFXMQBRKD-VKVSSVDKSA-N

MetaCyc CPD-22785

Formed in:
- patellamide A precursor peptide lacking leader peptide <=> N-Terminal amino acid + prepatellamide A containing thiazoline residues (rxn57755)
Consumed in:
- 2 O2 + prepatellamide A containing thiazoline residues => 2 H2O2 + prepatellamide A containing thiazole residues (rxn59968)